CERS5 (Homo sapiens): relations recorded in HumanCyc
These relations were computed from reaction records, so a cited paper may support only one of the underlying steps.

CERS5 catalyses a step that follows the step catalysed by ACSBG1 [PMID 16100120]; ACSBG2 [PMID 16100120]; ACSL1 [PMID 10548543, 16100120]; KDSR [PMID 15328338, 16100120, 16793762, 18165233, 20502986, 20919646 and 7 more]; SLC27A2 [PMID 10198260, 16100120].
CERS5 catalyses a step that precedes the step catalysed by AACS [PMID 7061490, 12623130, 16100120, 16793762, 18165233, 20102333 and 9 more]; ABHD14B [PMID 16100120, 31478652]; ACAA1 [PMID 6766863, 11330072, 16100120]; ACAA2 [PMID 16100120, 18371312]; ACAT1 [PMID 5725512, 16100120, 17371050]; ACAT2 [PMID 15733928, 16100120]; ACLY [PMID 1371749, 16100120, 16793762, 18165233, 20502986, 20919646 and 13 more]; ACSBG1 [PMID 10954726, 12975357, 16100120, 16371355, 16793762, 18165233 and 8 more]; ACSBG2 [PMID 10954726, 12975357, 16100120, 16371355, 16793762, 18165233 and 8 more]; ACSF3 [PMID 16100120, 21846720]; ACSL1 [PMID 10548543, 16100120, 16793762, 17379924, 17681178, 18165233 and 8 more]; ACSL3 [PMID 10548543, 11889465, 12525535, 16100120, 16793762, 17379924 and 12 more]; ACSL6 [PMID 10548543, 15655248, 16100120, 16793762, 17379924, 17681178 and 9 more]; ACSM1 [PMID 10434065, 11470804, 16100120]; ACSM3 [PMID 16100120]; ACSM4 [PMID 16100120]; ACSM5 [PMID 16100120]; ACSM6 [PMID 16100120]; ACSS1 [PMID 16100120]; ACSS2 [PMID 10843999, 16100120, 16793762, 18165233, 20502986, 20919646 and 6 more]; ACSS3 [PMID 16100120]; ALDH1B1 [PMID 16100120]; ALDH3A1 [PMID 16100120]; ALDH3B1 [PMID 16100120]; ALDH3B2 [PMID 16100120].
CERS5 catalyses a step that precedes the step catalysed by ALDH6A1 [PMID 1527093, 10947204, 16100120]; BCKDHA [PMID 2365818, 3718468, 9621512, 16100120]; BCKDHB [PMID 2365818, 3718468, 9621512, 16100120]; CPT1A [PMID 9691089, 16100120]; CPT1B [PMID 9344464, 16100120]; CPT1C [PMID 16100120]; CPT2 [PMID 1528846, 16100120]; DBT [PMID 2365818, 3718468, 9621512, 16100120]; DHTKD1 [PMID 16100120, 23141293]; DLD [PMID 2365818, 3718468, 9621512, 16100120]; HADHB [PMID 7639525, 16100120]; SCP2 [PMID 10706581, 16100120]; SLC27A2 [PMID 10198260, 10479480, 10749848, 11980911, 16100120, 16793762 and 11 more]; SLC27A4 [PMID 15653672, 16100120]; SLC27A5 [PMID 10479480, 10749848, 11980911, 16100120, 16793762, 18165233 and 8 more].
CERS5 controls consumption of palmitoyl-CoA(4-) [PMID 16100120]; sphinganine(1+) [PMID 16100120].
CERS5 controls production of N-hexadecanoylsphinganine [PMID 16100120]; coenzyme A(4-) [PMID 16100120, 16793762, 18165233, 20502986, 20919646, 22248339 and 5 more].